AscE, Cytochrome P450/NADPH P450 reductase (MITE MITE0000377; uniprot A0A455R5H4, genpept BBF25317.1)

Organism: Acremonium egyptiacum
Cluster: ascochlorin (MIBiG BGC0001923)
Cofactors: Heme, NADP, Fe
Bifunctional cytochrome P450/NADPH P450 reductase

Reaction 1: oxidation. Epoxidation in intermediate meroterpenoid in the ascochlorin/ascofuranone biosynthetic pathway.
  CC(C)=CCCC(C)=CCCC(C)=CCc1c(O)c(Cl)c(C)c(C=O)c1O => CC(=CCc1c(O)c(Cl)c(C)c(C=O)c1O)CCC=C(C)CC[C@H]1OC1(C)C (Converts Ilicicolin A to Ilicicolin A epoxide by stereoselective epoxidation of the terminal double bond of the prenyl group.) [intermediate]
  reaction SMARTS: [#6]-[#6](=[#6]-[#6]-[#6]-[#6](=[#6]-[#6]-[#6]-[#6](=[#6]-[#6]-[#6]1:[#6](-[#8]):[#6](-[#6]=[#8]):[#6](-[#6]):[#6](-[Cl]):[#6]:1-[#8])-[#6])-[#6])-[#6]>>[#6]-[#6]1(-[#8]\[#6@@]-1-[#6]-[#6]-[#6](=[#6]-[#6]-[#6]-[#6](=[#6]-[#6]-[#6]1:[#6](-[#8]):[#6](-[#6]=[#8]):[#6](-[#6]):[#6](-[Cl]):[#6]:1-[#8])-[#6])-[#6])-[#6]
  Rhea 63092, EC 1.14.14
  evidence: In vitro assay, Knock-out studies; doi:10.1073/pnas.1819254116

References: doi:10.1073/pnas.1819254116